Pathway figure: Schematic of the beta-cell signaling pathways and hypothetical role of GHRHR
Paper: Growth Hormone-Releasing Hormone in Diabetes. Leonid E. Fridlyand, et al. Front Endocrinol (Lausanne). 2016;7:129. PMC5056186, F2
Candidate Homo sapiens genes, from OCR of the figure and alias matching: GHRH, WDTC1

Caption: Schematic of the beta-cell signaling pathways and hypothetical role of GHRHR. Arrows indicate activation or an increase in concentration. The line ending with a bar indicates inhibition or closure. Glucose metabolism increases the ATP/ADP ratio, leading to the closure of KATP channels, reduction of K+ efflux, membrane depolarization, increase of intracellular Ca2+, and insulin secretion. Glucose also leads to insulin secretion through amplifying pathways that are independent of KATP channels. Carbachol stimulation enhanced insulin secretion via the acetylcholine (muscarinic) receptor and phospholipase C pathways. IP3 is inositol 1,4,5-trisphosphate, DAG is diacylglycerol. As depicted, GLP-1 and GHRH both enhance insulin secretion via the cAMP pathway.
